Complex: ClpXP complex
Species: Rattus norvegicus
Database: CORUM
Description: In the presence of ATP, ClpX promotes interaction between two ClpP rings, forming a proteolytic active ClpXP complex.
Functions: protein catabolic process; protein binding; mitochondrion
Purification: molecular sieving
Reference: PMID 16115876

Subunits (2):
- Clpp (caseinolytic mitochondrial matrix peptidase proteolytic subunit): ATP-dependent Clp protease proteolytic subunit
- Clpx (caseinolytic mitochondrial matrix peptidase chaperone subunit X): ATP-dependent Clp protease ATP-binding subunit clpX-like, mitochondrial
